Hydrolysis of carbon-nitrogen bond: reactions of human microbiome metabolites

Source: MiMeDB, the Microbial Metabolites Database

Reactions (main precursor => main product)
N-Succinyl-L,L-2,6-diaminopimelate => Succinic acid; enzyme: Succinyl-diaminopimelate desuccinylase; found in 1 microbe, among them Escherichia coli; source PathBank
N2-succinylglutamate => L-Glutamic acid; enzyme: Succinylglutamate desuccinylase; found in 1 microbe, among them Escherichia coli; source PathBank